Left side:
- zearalenone: CHEBI:10106; formula C18H22O5, charge 0; SMILES C[C@H]1CCCC(=O)CCC/C=C/c2cc(O)cc(O)c2C(=O)O1
- H2O [water]: CHEBI:15377; formula H2O, charge 0; SMILES O
Right side:
- hydrolyzed zearalenone [(S,E)-2,4-dihydroxy-6-(10-hydroxy-6-oxoundec-1-en-1-yl)benzoate]: CHEBI:229751; formula C18H23O6, charge -1; SMILES C[C@H](O)CCCC(=O)CCC/C=C/c1cc(O)cc(O)c1C(=O)[O-]
- H(+) [hydron]: CHEBI:15378; formula H, charge 1; SMILES [H+]
Reaction SMILES (left to right): C[C@H]1CCCC(=O)CCC/C=C/C2=CC(O)=CC(O)=C2C(=O)O1.[H]O[H]>>C[C@H](O)CCCC(=O)CCC/C=C/C1=C(C(=O)[O-])C(O)=CC(O)=C1.[H+]
Status: approved, chemically balanced.

Enzymes curated in Swiss-Prot (3 proteins, 3 organisms):
- Cladophialophora bantiana (strain ATCC 10958 / CBS 173.52 / CDC B-1940 / NIH 8579) (Xylohypha bantiana): zhd101, Zearalenone hydrolase (A0A0D2H023; physiological direction left-to-right; experimental; PMID:28876230)
- Clonostachys rosea (Bionectria ochroleuca): zhd101, Zearalenone hydrolase (Q8NKB0; physiological direction left-to-right; experimental; PMID:11978180, PMID:15184117, PMID:28695844, PMID:38454365)
- Rhinocladiella mackenziei (strain CBS 650.93): zhd518, Zearalenone hydrolase (A0A0D2ILK1; physiological direction left-to-right; experimental; PMID:29949749)

Literature: PMID:31137857, PMID:38449531, PMID:28695844, PMID:28876230

These participants make up RHEA:79255: zearalenone + H2O = hydrolyzed zearalenone + H(+)
